# kdpFABC

Organism: Escherichia coli K-12 MG1655
Source: RegulonDB 14.5
Location: 724407-728821, reverse strand
Promoter sequences: the transcription start is the capital letter

Genes in order:
1. kdpF (b4513): K+ transporting P-type ATPase subunit KdpF
2. kdpA (b0698): K+ transporting P-type ATPase subunit KdpA
3. kdpB (b0697): K+ transporting P-type ATPase subunit KdpB
4. kdpC (b0696): K+ transporting P-type ATPase subunit KdpC

Transcription units:
- kdpF, kdpA, kdpB, kdpC, from promoter kdpFp (sigma70), start -28 from kdpF, sequence tttacaccccgcccgcagatttttgcgaaatctttgcagccagaattctacccttccggtAtcacttttaggccactggag; activated by KdpE-Pasp. Strong evidence, PMID 10608856, 355227, 6146979, 8331081, 8437514, 31540875.
